monoglucosylarchaeol (cpd47819) in ModelSEED biochemistry

formula C49H98O8, charge 0, mass 815.308; SMILES CC(C)CCC[C@@H](C)CCC[C@@H](C)CCC[C@@H](C)CCOC[C@@H](CO[C@@H]1O[C@H](CO)[C@@H](O)[C@H](O)[C@H]1O)OCC[C@H](C)CCC[C@H](C)CCC[C@H](C)CCCC(C)C; InChIKey UOQHWSSSRAZWSQ-BTJYQYCBSA-N

Synonyms: glucosyl-2,3-bis-O-phytanyl-sn-glycerol

MetaCyc CPD-25351

Formed in:
- UDP-glucose + 2,3-bis-O-phytanyl-sn-glycerol <=> UDP + H+ + monoglucosylarchaeol (rxn57145)
Consumed in:
- UDP-glucose + monoglucosylarchaeol <=> UDP + H+ + diglucosylarchaeol (rxn60092)